Organism: Mus musculus

Ligands in cell-cell communication lists:
Bdnf (Neurotrophic factor BDNF precursor form): listed by NicheNet v1; predicted
Gpha2 (Glycoprotein hormone alpha-2): listed by NicheNet v1; predicted
Il15 (Interleukin-15): listed by NicheNet v1; predicted
Nectin3 (Nectin-3): listed by NicheNet v1; predicted
Ttr (Transthyretin): listed by NicheNet v1; predicted

Receptor: Inpp5k
Protein name: Inositol polyphosphate 5-phosphatase K